KLF9 (Kruppel-like factor 9)
Signalling relations curated in SPIKE. Organism: Homo sapiens.

Interacts with: CSNK2B (IP) [PMID 16713569]